Complex: Arginine ABC transporter complex, artJ variant
Organism: Escherichia coli K-12
Complex Portal accession: CPX-4319
Assembly: Heteropentamer

High affinity arginine transporter. Member of the ATP-binding cassette (ABC) superfamily of transporters, prokaryote-type (PK-type) subfamily.

Properties: ATP-binding cassette (ABC) transporters are integral membrane proteins that actively transport molecules across the lipid membrane against a concentration gradient, using the energy derived from the hydrolysis of ATP. ABC transporters are composed of two transmembrane domains (TMDs) which are the integral membrane proteins and two nucleotide binding domain (NBDs) proteins associated with the TMDs on one side of the membrane. The TMDs form the transport channel and consist of several membrane-spanning alpha-helices. The NBDs bind and hydrolyse ATP. ATP binding induces conformational changes in the NBDs, forcing them into closer contact and forming the characteristic nucleotide sandwich dimer. This then causes a conformational change in the TMDs which results in the opening of the transport channel. The PK-type ABC transporters are importers that require additional periplasmic binding proteins to recruit substrates from the extracellular space and deliver them to the core transporter. Typically each component in PK-type ABC transporters is a separate protein, arising from an individual gene in an operon coding for the complete transporter.

Gene Ontology: ATP binding (GO:0005524); ATPase-coupled polar amino acid-transporter activity (GO:0015426); L-arginine transmembrane transporter activity (GO:0061459); ATP-binding cassette (ABC) transporter complex, substrate-binding subunit-containing (GO:0055052); L-arginine import across plasma membrane (GO:0097638); membrane (GO:0016020)

Components:
artP (Arginine transport ATP-binding protein ArtP, UniProt P0AAF6), 2 copies
artM (Arginine ABC transporter permease protein ArtM, UniProt P0AE30), 1 copy
artQ (Arginine ABC transporter permease protein ArtQ, UniProt P0AE34), 1 copy
artJ (ABC transporter arginine-binding protein 1, UniProt P30860), 1 copy

Ligands: Arginine (CHEBI:29016)
EC: 7.4.2.1
Rhea reactions: RHEA:29879
Evidence: biological system reconstruction evidence based on inference from background scientific knowledge used in manual assertion (ECO:0005547)
References: PMID 8801422, PMID 18634750